L-methionine biosynthesis via salvage pathway in Anaeromyxobacter sp. (strain Fw109-5)

Class: Amino-acid biosynthesis

Sub-pathway: L-methionine from S-methyl-5-thio-alpha-D-ribose 1-phosphate
Step 1 of 6: Methylthioribose-1-phosphate isomerase, gene mtnA (Anae109_4334), UniProt A7HIG6, EC 5.3.1.23
  5-(methylsulfanyl)-alpha-D-ribose 1-phosphate = 5-(methylsulfanyl)-D-ribulose 1-phosphate [RHEA:19989]
  Evidence for the pathway: by sequence model
